# Biotin (JP18/USP/INN)
KEGG drug D00029
Also called: Bioepiderm (TN)

Properties
Formula: C10H16N2O3S
Exact mass: 244.0882
Mol weight: 244.31

Efficacy
Anti-inflammatory, Supplement (biotin)

Classification
Anatomical Therapeutic Chemical (ATC) classification > A ALIMENTARY TRACT AND METABOLISM > A11 VITAMINS > A11H OTHER PLAIN VITAMIN PREPARATIONS > A11HA Other plain vitamin preparations > A11HA05 Biotin
Therapeutic category of drugs in Japan > 3  Agents affecting metabolism > 31  Vitamins > 319  Miscellaneous vitamins > 3190  Miscellaneous vitamins
Risk category of Japanese OTC drugs > Third-class OTC drugs > Inorganic and organic chemicals > Biotin
Drugs listed in the Japanese Pharmacopoeia > Chemicals

Comment
Vitamin B7 (Vitamin H)
Same as: C00120
Therapeutic category: 3190
ATC code: A11HA05
Chemical structure group: DG00131
Product (DG00131): D00029<JP>

Cross-references
CAS: 58-85-5
PubChem: 7847097
PDB-CCD: BTN[PDBj]
LigandBox: D00029
NIKKAJI: J94.599D
